SMF1 (SGD:S000005482)
Organism: Saccharomyces cerevisiae S288C
Type: Gene Ontology causal activity model

Annotated activities:
- SMF1 acts in copper ion transport [PMID 9115231]
- SMF1 acts in iron ion transport [PMID 10930410]
- SMF1 acts in manganese ion transport [PMID 8643535]
- SMF1 acts in intracellular manganese ion homeostasis [PMID 8643535]
- SMF1 acts in cadmium ion transport [PMID 9115231]
- SMF1 acts in intracellular copper ion homeostasis [PMID 9115231]
- SMF1 has solute:proton symporter activity [PMID 10574989]
- SMF1 has transmembrane transporter activity [PMID 10574989]
Other statements:
- SMF1 (located in fungal-type vacuole) [PMID 26928762]
- SMF1 (located in plasma membrane) [PMID 8643535]